Pathway figure: Review of Structural Modification and Development of Novel Tramadol Derivatives
Paper: Review of Structural Modification and Development of Novel Tramadol Derivatives. Ni Wang, et al. Molecules. 2026 Apr;31(7). PMC13074819, F2
Candidate Homo sapiens genes, from OCR of the figure and alias matching: CYP2D6, CYP2B6, CYP3A4

Caption: Metabolic activation pathway of tramadol
